Cadherin-2 (gene CDH2, UniProt P19534, BMDBP02745)

Organism: Bos taurus
Type: enzyme
General function: Involved in calcium ion binding
Specific function: Calcium-dependent cell adhesion protein; preferentially mediates homotypic cell-cell adhesion by dimerization with a CDH2 chain from another cell. Cadherins may thus contribute to the sorting of heterogeneous cell types. Acts as a regulator of neural stem cells quiescence by mediating anchorage of neural stem cells to ependymocytes in the adult subependymal zone: upon cleavage by MMP24, CDH2-mediated anchorage is affected, leading to modulate neural stem cell quiescence. CDH2 may be involved in neuronal recognition mechanism. In hippocampal neurons, may regulate dendritic spine density.

Associated metabolites
Calcium